Nr4a3 (MGI:MGI:1352457)
GO-CAM causal activity model. Organism: Mus musculus.

Annotated activities:
- Nr4a3 has DNA-binding transcription activator activity, RNA polymerase II-specific; input Ccnd1 [direct assay: PMID 19153266]
- Nr4a3 has DNA-binding transcription activator activity, RNA polymerase II-specific; input Ccnd2 [direct assay: PMID 19153266]
- Nr4a3 has DNA-binding transcription activator activity, RNA polymerase II-specific [direct assay: PMID 9155013]
- Nr4a3 acts causally upstream of or within positive regulation of cell cycle [mutant phenotype: PMID 19153266]
- Nr4a3 acts causally upstream of or within negative regulation of neuron apoptotic process [mutant phenotype: PMID 20566846]
- Nr4a3 acts causally upstream of or within response to hydrogen peroxide [mutant phenotype: PMID 20566846]
- Nr4a3 acts causally upstream of or within inner ear morphogenesis [mutant phenotype: PMID 11784868]
- Nr4a3 acts causally upstream of or within adult behavior [mutant phenotype: PMID 11784868]
- Nr4a3 acts causally upstream of or within positive regulation of leukocyte apoptotic process [mutant phenotype: PMID 19164597]
- Nr4a3 acts causally upstream of or within negative regulation of neuron apoptotic process (occurs in hippocampus pyramidal cell layer) [mutant phenotype: PMID 15456880]
- Nr4a3 acts causally upstream of or within semicircular canal morphogenesis [mutant phenotype: PMID 11784868]
- Nr4a3 acts causally upstream of or within axon guidance (occurs in hippocampus pyramidal cell layer) [mutant phenotype: PMID 15456880]
- Nr4a3 acts causally upstream of or within positive regulation of transcription by RNA polymerase II (input Ccnd1) [direct assay: PMID 19153266]
- Nr4a3 acts causally upstream of or within mesoderm formation (results in formation of anatomical entity embryo mesoderm) [mutant phenotype: PMID 13129926]
- Nr4a3 acts causally upstream of or within neuromuscular process controlling balance [mutant phenotype: PMID 11784868]
- Nr4a3 acts causally upstream of or within hippocampus development (results in development of hippocampus pyramidal cell layer) [mutant phenotype: PMID 15456880]
- Nr4a3 acts causally upstream of or within vestibular reflex [mutant phenotype: PMID 11784868]
- Nr4a3 acts causally upstream of or within positive regulation of transcription by RNA polymerase II (input Ccnd2) [direct assay: PMID 19153266]
- Nr4a3 acts causally upstream of or within positive regulation of transcription by RNA polymerase II [direct assay: PMID 8961274]
- Nr4a3 acts causally upstream of or within negative regulation of apoptotic process [mutant phenotype: PMID 19153266]
- Nr4a3 has sequence-specific DNA binding [direct assay: PMID 8961274]
Other statements:
- Nr4a3 (part of transcription regulator complex) [direct assay: PMID 9155013]